Protein: TRAIP (TRAF interacting protein)
Species: Homo sapiens
Database: PhosphoSitePlus regulatory sites
Protein type: EC 6.3.2.-; Ligase; Nucleolus; UBIQUITIN LIGASE; Ubiquitin conjugating system; Ubiquitin ligase
UniProt: Q9BWF2

Modified sites with a known effect (5):
- K80 sumoylation: VLDAEFLkNELDNVR | function: protein stabilization; ubiquitination; intracellular localization | note: inhibits ubiquitination | PMID 26820530
- K127 sumoylation: SLQQALGkAEMLCST | function: protein stabilization; ubiquitination; intracellular localization | note: inhibits ubiquitination | PMID 26820530
- K205 sumoylation: AVYCVSLkKEYENLK | function: protein degradation; molecular association, regulation; protein stabilization; ubiquitination; intracellular localization | process: cell cycle regulation | note: interacts with nsp1-alpha of PRRSV (porcine reproductive and respiratory syndrome virus) K48 ubiquitination and degradation of serine/threonine-protein kinase (TBK1); inhibits ubiquitination | PMID 26820530; 30619364
- K247 sumoylation: YSELDQAkLELKSAQ | function: protein stabilization; ubiquitination; intracellular localization | note: inhibits ubiquitination | PMID 26820530
- K462 sumoylation: VPSLFQAkLDTFLWS | function: protein stabilization; ubiquitination; intracellular localization | note: inhibits ubiquitination | PMID 26820530
